CMD1 (SGD:S000000313)
GO-CAM causal activity model. Organism: Saccharomyces cerevisiae S288C.

Annotated activities:
- CMD1 has calcium ion binding [PMID 3533275]
- CMD1 has calcium-dependent protein binding [PMID 1321337]
- CMD1 has calcium-dependent protein binding; input CMK1 [PMID 9756868]
- CMD1 has calcium-dependent protein binding; input CNA1 [PMID 9756868]
- CMD1 has mitogen-activated protein kinase binding; input HOG1; part of cellular hyperosmotic response [PMID 27421986]
- CMD1 acts in protein import into nucleus (input NHP6A) [PMID 17878171]
- CMD1 acts in phosphatidylinositol biosynthetic process [PMID 12079494]
- CMD1 acts in endocytosis [PMID 27093085]
- CMD1 acts in cytoskeleton organization [PMID 8310294]
- CMD1 acts in cell budding [PMID 8310294]
- CMD1 acts in vacuole fusion, non-autophagic [PMID 9859992]
- CMD1 acts in receptor-mediated endocytosis [PMID 9450989]
- CMD1 acts in microautophagy [PMID 16055436]
- CMD1 acts in karyogamy involved in conjugation with cellular fusion [PMID 12836012]
- CMD1 acts in spindle pole body organization [PMID 1469052]
- CMD1 acts in regulation of membrane tubulation [PMID 27093085]
- CMD1 has protein binding; input MYO2 [PMID 8294515]
- CMD1 has protein binding; input MYO5 [PMID 9450989]
- CMD1 has protein binding; input ARC35 [PMID 10749918]
- CMD1 has protein binding; input IQG1 [PMID 9950677]
Other statements:
- CMD1 (located in cellular bud neck) [PMID 26928762]
- CMD1 (located in cellular bud tip) [PMID 1639847]
- CMD1 (located in cellular bud) [PMID 26928762]
- CMD1 (located in central plaque of spindle pole body) [PMID 8886974]
- CMD1 (located in incipient cellular bud site) [PMID 1639847]
- CMD1 (located in mating projection tip) [PMID 1639847]